LENG1 (leukocyte receptor cluster (LRC) member 1)
Signalling relations curated in SPIKE. Organism: Homo sapiens.

Upstream: ATM regulates (effect not stated) LENG1 by phosphorylation [Matsuoka 2007, PMID 17525332]
Interacts with: PNMA1 (IP) [PMID 16169070, 16713569]